A pathway in Bos taurus.

How the pathway is wired (the order is not curated; it follows the arrows of the diagram):
1. Calcitonin -> (CALCR, CALCRL)
2. Growth hormone-releasing hormone -> GHRHR
3. Diuretic hormone EMR1 -> (CD97 (ADGRE5), EMR1 (ADGRE1), EMR2 (LOC100299045))
4. Parathyroid hormone -> (PTH2R, PTH1R)
5. Corticotropin releasing factor -> (CRHR1, CRHR2)
6. Latrophilin -> (LPHN1 (ADGRL1), LPHN2 (ADGRL2), LPHN3 (ADGRL3), ELTD1 (ADGRL4))
7. PACAP -> ADCYAP1R1
8. Gastric inhibitory peptide -> GIPR
9. Secretin -> SCTR
10. Glucagon -> (GLP2R, GLP1R, GCGR)
11. Vasoactive intestinal polypeptide -> (VIPR1, VIPR2)

Also drawn, without a connecting line: GPR64 (ADGRG2)

Members (23): CALCR, CALCRL, CRHR1, CRHR2, GIPR, GLP2R, GLP1R, GCGR, GHRHR, PTH2R, PTH1R, ADCYAP1R1, SCTR, VIPR1, VIPR2, ADGRE5, ADGRE1, LOC100299045, ADGRL1, ADGRL2, ADGRL3, ADGRL4, ADGRG2

Pathway name: GPCRs, class B secretin-like
Bos taurus pathway, WikiPathways WP1005
This pathway was inferred from Homo sapiens pathway WP334 with a 100.0% conversion rate.
Classified as: G protein mediated signaling pathway

This pathway was created using the GPCRDB (Horn et al., 1998), http://www.gpcr.org/7tm/ (originally at http://www.cmbi.kun.nl/7tm/). The groupings are based on the GPCR phylogenetic tree available from the GPCRDB and the training sets used by Karchin et al. (Bioinformatics, 2002, pg. 147-159). The labels indicate children and grandchildren of the various classes of GPCRs as described by these references.

Diagram labels: Class B orphan/other
References:
- Karchin R et al. (2002) Classifying G-protein coupled receptors with support vector machines. Bioinformatics. PMID 11836223
- Horn F et al. (1998) GPCRDB: an information system for G protein-coupled receptors. Nucleic Acids Res. PMID 9399852